The multi-stage analytical framework for dissecting the shared causal architecture between metabolic and Neurocognitive Disorder
Integrating causal human genetics and In vivo transcriptomics to uncover a shared lipid-centric architecture in metabolic and neurocognitive disease. Yi Li, et al. Front Mol Biosci. 2026 Jan 27;12(NA). PMC12887701, F1

Schematic overview of the multi-stage analytical framework for dissecting the shared causal architecture between metabolic and Neurocognitive Disorder. The analytical pipeline begins with a network-informed, bidirectional Mendelian randomization (MR) analysis to establish robust causal relationships between a curated panel of metabolic and neurodegenerative traits. Significant causal pairs are organized into functional modules. Genetic instruments (SNPs) underlying these causal links are mapped to their putative effector genes. To experimentally validate and prioritize these candidates within a relevant pathological context, we established an AD-like murine model and performed hippocampal RNA-sequencing, generating a high-confidence set of dysregulated genes. In a parallel stream, the biological pathways enriched by the initial set of putative genes are evaluated for functional relevance using a pathway-centric machine learning framework on six disease-specific transcriptomic datasets. In the final stage, the experimentally-prioritized driver genes from our in vivo model are queried against the Comparative Toxicogenomics Database (CTD) to identify potential interactions with drugs and environmental chemicals. High-priority chemical-gene pairs are then subjected to molecular docking analysis to provide structural evidence supporting these interactions. Overall, this integrated strategy is designed to systematically progress from broad genetic causal inference, through experimental validation in a disease-relevant model, to specific mechanistic insights and the identification of therapeutically relevant molecular targets
